MNXR152257: UDP-glucose glucophosphohydrolase

Reaction: UMP + alpha-D-glucose 1-phosphate + 2 H(+) = UDP-alpha-D-glucose + H2O
Mass and charge balanced.
Compounds:
- UMP (MNXM1104823; chebi:57865), C9H11N2O9P, charge -2, SMILES O=C1C=CN([C@@H]2O[C@H](COP(=O)([O-])[O-])[C@@H](O)[C@H]2O)C(=O)N1
- alpha-D-glucose 1-phosphate (MNXM1364214; chebi:58601), C6H11O9P, charge -2, SMILES O=P([O-])([O-])O[C@H]1O[C@H](CO)[C@@H](O)[C@H](O)[C@H]1O
- H(+) (MNXM1; mnx:PROTON), H, charge 1, SMILES [H+]
- UDP-alpha-D-glucose (MNXM1364019; chebi:58885), C15H22N2O17P2, charge -2, SMILES O=C1C=CN([C@@H]2O[C@H](COP(=O)([O-])OP(=O)([O-])O[C@H]3O[C@H](CO)[C@@H](O)[C@H](O)[C@H]3O)[C@@H](O)[C@H]2O)C(=O)N1
- H2O (WATER; mnx:WATER), H2O, charge 0, SMILES [H]O[H]
EC numbers: 3.6.1.45 (UDP-sugar diphosphatase); 3.6.1.8 (ATP diphosphatase); 3.6.1.9 (nucleotide diphosphatase)

The same reaction in each source database:
- KEGG R00287 (UDP-glucose glucophosphohydrolase): UDP-glucose + H2O <=> UMP + D-Glucose 1-phosphate
- Rhea 29555: UDP-alpha-D-glucose + H2O = alpha-D-glucose 1-phosphate + UMP + 2 H(+)
- ModelSEED rxn00212 (UDP-glucose glucophosphohydrolase; R00287; UDPglucose pyrophosphohydrolase): H2O + UDP-glucose = 2 H+ + Glucose-1-phosphate + UMP
- ModelSEED rxn29978 (UDPglucose pyrophosphohydrolase; UDP-glucose glucophosphohydrolase; UDPGPpp): H2O + UDP-glucose = 2 H+ + Glucose-1-phosphate + UMP
- ModelSEED rxn38997 (UDP-sugar diphosphatase; Nucleosidediphosphate-sugar diphosphatase; Nucleosidediphosphate-sugar pyrophosphatase; UDP-sugar hydrolase; UDP-sugar pyrophosphatase; UDPSUGARHYDRO-RXN.c.chlamyexp.GLC-1-P_UDP-GLUCOSE): H2O + UDP-GLUCOSE = 2 H+ + Glucose-1-phosphate + UMP
